# HssR regulon

Organism: Staphylococcus haemolyticus JCSC1435
Source: RegPrecise 3
Regulator type: Transcription factor
Regulation mode: activator
Size: 2 genes in 1 operons
Method: comparative genomics reconstruction; positions are relative to the first gene's start codon

Regulated operons:
Operon hrtB-hrtA
  Site: GTTCATATT-(2)-GTTCATAAT at -65 (score 9.6)
  hrtB (SH0698): heme ABC transporter, permease protein
  hrtA (SH0699): heme ABC transporter, ATP-binding protein

Biological process: Heme efflux
Effector: HssS, sensor histidine kinase (heme)
Regulator family: OmpR
Regulator locus tag: SH0697
Regulog: HssR - Staphylococcaceae
